RPS16
Organism: Homo sapiens
Identifier: P62249
Protein name: Small ribosomal subunit protein uS9

Regulation collected from pathway and interaction resources:
1. MAP3K1 (Mitogen-activated protein kinase kinase kinase 1) acts on RPS16 [PhosphoPoint, SPIKE; PMID 14743216, 17145710]
2. MAP3K14 (Mitogen-activated protein kinase kinase kinase 14) acts on RPS16 [PhosphoPoint, SPIKE; PMID 14743216, 17145710]
3. MAP3K3 (Mitogen-activated protein kinase kinase kinase 3) acts on RPS16 [PhosphoPoint, SPIKE; PMID 14743216, 17145710]
4. EIF6 (Eukaryotic translation initiation factor 6) activates RPS16 [SPIKE, Wang; PMID 17145710]
5. Signalling regulators without a cited paper, each activates RPS16: EIF1, EIF1AX, EIF2S2, EIF5, EIF5B, RPS6KB1 [Wang]
6. MYC (Myc proto-oncogene protein) induces transcription of RPS16 [DoRothEA-A, HTRI, HTRIdb, RegNetwork, TFactS, TRED, DoRothEA confidence A; PMID 11085504, 12747840]
7. Binding partners, no direction known: APP [HINT, InnateDB; PMID 21244100, 21832049]; EIF1B [HINT, SPIKE; PMID 17353931, 35271311, 17145710]; NDRG1 [HPRD, SPIKE; PMID 17220478, 17145710]; RPL10 [HINT, Wang; PMID 26496610, 35271311]; RPL19 [HINT, Wang; PMID 33961781, 35271311]; RPL23A [HINT, Wang; PMID 33961781, 35271311]; RPL26 [HINT, Wang; PMID 21376236, 35271311]; RPL31 [HINT, Wang; PMID 33961781, 35271311]; RPL35 [HINT, Wang; PMID 33961781, 35271311]; RPS10 [HINT, Wang; PMID 33961781, 35271311]; RPS11 [HINT, Wang; PMID 20951136, 35271311]; RPS13 [HINT, Wang; PMID 33961781, 35271311]; RPS14 [HINT, Wang; PMID 20951136, 35271311]; RPS15 [HINT, Wang; PMID 32268098, 32680882, 32744497, 33961781, 35271311, 37020024, 37802027, 37992713]; RPS19 [HINT, IntAct, Wang; PMID 23636399, 25901680, 25957688, 26155016, 27665925, 28723557, 28732596, 29143818, 29875412, 31080011, 31160784, 32268098, 32680882, 32687489, 32744497, 32883864, 32908316, 32995777, 33009412, 33208940, 33289941, 33908345, 33961781, 34516797, 35271311, 35489072, 35732735, 36259929, 36321656, 36951107, 37020024, 37733586, 37802027, 37992713, 38227611, 38287194, 38641729, 30021884]; RPS2 [HINT, Wang; PMID 33961781, 35271311]; RPS20 [HINT, Wang; PMID 23636399, 25901680, 25957688, 26155016, 27665925, 28723557, 28732596, 29143818, 29401259, 29875412, 31080011, 31160784, 32268098, 32680882, 32687489, 32744497, 32883864, 32908316, 32995777, 33009412, 33208940, 33289941, 33908345, 35271311, 35489072, 35732735, 36259929, 36951107, 37020024, 37733586, 37802027, 37992713, 38227611, 38287194, 38641729]; RPS24 [HINT, Wang; PMID 33961781, 35271311]; RPS25 [HINT, Wang; PMID 25901680, 28723557, 28732596, 29143818, 29401259, 31080011, 31160784, 32883864, 33289941, 33908345, 35271311, 35489072, 36321656, 37020024, 38641729]; RPS29 [HINT, Wang; PMID 29401259, 31080011, 32268098, 33009412, 33908345]; RPS3 [HINT, Wang; PMID 33961781, 35271311]; RPS3A [HINT, Wang; PMID 33961781, 35271311]; RPS4X [HINT, Wang; PMID 35271311, 6188845]; RPS5 [HINT, Wang; PMID 23636399, 25901680, 25957688, 26155016, 27665925, 28723557, 28732596, 29143818, 29401259, 29875412, 31080011, 31160784, 32268098, 32680882, 32687489, 32744497, 32883864, 32908316, 32995777, 33009412, 33208940, 33289941, 33908345, 34516797, 35271311, 35489072, 35732735, 36259929, 36321656, 36951107, 37020024, 37733586, 37802027, 37992713, 38227611, 38287194, 38641729]; RPS6 [HINT, Wang; PMID 33961781, 35271311]; RPS8 [HINT, Wang; PMID 33961781, 35271311]; RPSA [HINT, Wang; PMID 33961781, 35271311]

Intercellular roles and location: ecm, intracellular